Category: Ribonucleoprotein
Organism: Homo sapiens
Source: UniProt keyword, keyword

Members (285):
1. AGO1, AGO2, AGO3, AGO4, AURKAIP1, CHCHD1, CPEB1, CPSF3, DAP3, DCAF13, DKC1, FAU, FBL, FBLL1, FMR1, GADD45GIP1, GAR1, HEATR1, HNRNPA0, HNRNPA1, HNRNPA1L2, HNRNPA2B1, HNRNPA3, HNRNPC, HNRNPCL1, HNRNPCL2, HNRNPD, HNRNPF, HNRNPH1, HNRNPH2, HNRNPH3, HNRNPK, HNRNPL, HNRNPLL, HNRNPM, HNRNPR, HNRNPU, HNRNPUL1, IGHMBP2, IMP3, IMP4, KRR1, LSM1, LSM10, LSM11, LSM14A, LSM14B, LSM2, LSM3, LSM4
2. LSM5, LSM6, LSM7, LSM8, MPHOSPH10, MRPL1, MRPL10, MRPL11, MRPL12, MRPL13, MRPL14, MRPL15, MRPL16, MRPL17, MRPL18, MRPL19, MRPL2, MRPL20, MRPL21, MRPL22, MRPL23, MRPL24, MRPL27, MRPL28, MRPL3, MRPL30, MRPL32, MRPL33, MRPL34, MRPL35, MRPL36, MRPL37, MRPL38, MRPL39, MRPL4, MRPL40, MRPL41, MRPL42, MRPL43, MRPL44, MRPL45, MRPL46, MRPL47, MRPL48, MRPL49, MRPL50, MRPL51, MRPL52, MRPL53, MRPL54
3. MRPL55, MRPL57, MRPL58, MRPL9, MRPS10, MRPS11, MRPS12, MRPS14, MRPS15, MRPS16, MRPS17, MRPS18A, MRPS18B, MRPS18C, MRPS2, MRPS21, MRPS22, MRPS23, MRPS24, MRPS25, MRPS26, MRPS27, MRPS28, MRPS30, MRPS31, MRPS33, MRPS34, MRPS35, MRPS5, MRPS6, MRPS7, MRPS9, MVP, NAF1, NHP2, NOP10, NOP56, NOP58, NSA2, PA2G4, PARP4, PCBP1, PCBP2, PCBP3, PCBP4, PRPF31, PRPF8, PTCD3, PUF60, RACK1
4. RALY, RBMX, RBMXL1, RBMXL2, RO60, RPL10, RPL10A, RPL10L, RPL11, RPL12, RPL13, RPL13A, RPL13AP3, RPL14, RPL15, RPL17, RPL18, RPL18A, RPL19, RPL21, RPL22, RPL22L1, RPL23, RPL23A, RPL24, RPL26, RPL26L1, RPL27, RPL27A, RPL28, RPL29, RPL3, RPL30, RPL31, RPL32, RPL34, RPL35, RPL35A, RPL36, RPL36A, RPL36AL, RPL37, RPL37A, RPL37AP8, RPL38, RPL39, RPL39L, RPL39P5, RPL3L, RPL4
5. RPL41, RPL5, RPL6, RPL7, RPL7A, RPL7L1, RPL8, RPL9P8, RPLP0, RPLP0P6, RPLP1, RPLP2, RPS10, RPS10P5, RPS11, RPS12, RPS13, RPS14, RPS15, RPS15A, RPS16, RPS17, RPS18, RPS19, RPS2, RPS20, RPS21, RPS23, RPS24, RPS25, RPS26, RPS26P11, RPS27, RPS27A, RPS27L, RPS28, RPS29, RPS3, RPS3A, RPS4X, RPS4Y1, RPS4Y2, RPS5, RPS6, RPS6KL1, RPS7, RPS8, RPS9, RPSA, RPSA2
6. RRP9, SLBP, SNRNP70, SNRPA, SNRPA1, SNRPB, SNRPB2, SNRPC, SNRPD1, SNRPD2, SNRPD3, SNRPE, SNRPF, SNRPG, SNRPGP15, SNRPN, SNU13, SRA1, SRP14, SRP19, SRP54, SRP68, SRP72, SRP9, SYNCRIP, TEP1, TERT, TRIM21, UBA52, ZCCHC17, ZFP36, ZFP36L1, ZFP36L2, ZRSR2, ZRSR2P1